One subsystem of OptFlux repository model iYali4, a genome-scale metabolic model of Yarrowia lipolytica CLIB122: 6 reactions and 6 genes.

reaction | equation | compartment | EC | gene rule | PMID
4-methyl-2-oxopentanoate dehydrogenase | NAD_C21H27N7O14P2 + coenzyme A_C21H36N7O16P3S + 4-methyl-2-oxopentanoate_C6H10O3 -> NADH_C21H29N7O14P2 + carbon dioxide_CO2 + 3-methylbutanoyl-CoA_C26H44N7O17P3S | mitochondrion | 1.2.1.- | YALI0D08690g and YALI0F05038g and YALI0D20768g and YALI0D23815g | -
3-methylbutanoyl-CoA dehydrogenase; | FAD_C27H33N9O15P2 + 3-methylbutanoyl-CoA_C26H44N7O17P3S -> FADH2_C27H35N9O15P2 + 3-methylcrotonyl-CoA_C26H42N7O17P3S | mitochondrion | 1.3.8.4 | YALI0D12573g | -
3-methylcrotonyl-CoA carboxylase | ATP_C10H16N5O13P3 + bicarbonate_CHO3 + 3-methylcrotonyl-CoA_C26H42N7O17P3S -> phosphate_H3O4P + ADP_C10H15N5O10P2 + 3-methylglutaconyl-CoA_C27H42N7O19P3S | mitochondrion | 6.4.1.4 | YALI0B14619g | -
3-methylglutaconyl-CoA dehydratase | H2O_H2O + 3-methylglutaconyl-CoA_C27H42N7O19P3S -> 3-hydroxy-3-methylglutaryl-CoA_C27H44N7O20P3S | mitochondrion | 4.2.1.18 | - | -
3-methyl-2-oxopentanoate dehydrogenase | NAD_C21H27N7O14P2 + 3-methyl-2-oxobutanoate_C5H8O3 + coenzyme A_C21H36N7O16P3S -> NADH_C21H29N7O14P2 + carbon dioxide_CO2 + 2-methylpropanoyl-CoA_C25H42N7O17P3S | mitochondrion | 1.2.1.- | YALI0D08690g and YALI0F05038g and YALI0D20768g and YALI0D23815g | -
(S)3-methyl-2-oxopentanoate dehydrogenase | NAD_C21H27N7O14P2 + coenzyme A_C21H36N7O16P3S + (S)-3-methyl-2-oxopentanoate_C6H9O3 -> NADH_C21H29N7O14P2 + carbon dioxide_CO2 + (S)-2-methylbutanoyl-CoA_C26H44N7O17P3S | mitochondrion | 1.2.1.- | YALI0D08690g and YALI0F05038g and YALI0D20768g and YALI0D23815g | -

Genes: YALI0D08690g, YALI0F05038g, YALI0D20768g, YALI0D23815g, YALI0D12573g, YALI0B14619g

Subsystem: Valine, leucine and isoleucine degradation